Role for airway taste receptor modulation in the treatment of upper respiratory infections
A role for airway taste receptor modulation in the treatment of upper respiratory infections. Jennifer E. Douglas, et al. Expert Rev Respir Med. ;10(2):157-170. PMC4830394, F3

On stimulation with taste receptor agonists, the G-protein subunits Gα-gustducin and Gβγ dissociate from the G-protein coupled receptor. Subsequently, Gα-gustducin activates phosphodiesterase (PDE), which depletes cyclic adenosine monophosphate (cAMP) by converting it into adenosine monophosphate (AMP). Under normal conditions, the presence of cAMP activates protein kinase A (PKA), which inhibits several elements of the parallel Gβγ-mediated pathway. When released, Gβγ triggers phospholipase Cβ2 (PLCβ2), which produces inositol 1,4,5-trisphosphate (IP3) from the phospholipid phosphatidylinositol 4,5-bisphosphate (PIP2). Once produced, IP3 activates the type 3 IP3 receptor (IP3R3) on the endoplasmic reticulum, releasing calcium stores. Increased intracellular calcium opens the nonspecific cation channel TRPM5 (transient receptor potential cation channel subfamily M member 5), further depolarizing the cell and resulting in transmitter release.

Automatic matches of the figure's words to Mus musculus gene names (unchecked): Trpm5, Plcb2, Ir3
